# CYLD mutation
KEGG variant 1540v1, Homo sapiens
Type: Loss of function
Gene: CYLD  CYLD lysine 63 deubiquitinase

Variations:
mutations; OmimVar: 605018

Networks:
Necroptosis (nt06527)

Diseases:
Brooke-Spiegler syndrome (H00827)
Familial cylindromatosis (H00828)
Multiple familial trichoepithelioma (H00829)
Frontotemporal dementia and amyotrophic lateral sclerosis (H02342)

References:
Blake PW and Toro JR. Update of cylindromatosis gene (CYLD) mutations in Brooke-Spiegler syndrome: novel insights into the role of deubiquitination in cell signaling. Hum Mutat 30:1025-36 (2009) doi:10.1002/humu.21024
Young AL et al. CYLD mutations underlie Brooke-Spiegler, familial cylindromatosis, and multiple familial trichoepithelioma syndromes. Clin Genet 70:246-9 (2006) doi:10.1111/j.1399-0004.2006.00667.x
Dobson-Stone C et al. CYLD is a causative gene for frontotemporal dementia - amyotrophic lateral sclerosis. Brain 143:783-799 (2020) doi:10.1093/brain/awaa039
